MNXR149196: Phospholipid:1,2-diacyl-sn-glycerol O-acyltransferase

Reaction: Lysophospholipid (MNXM62358) + Triglyceride (MNXM732994) = 1,2-Diacyl-sn-glycerol (MNXM738571) + Phospholipid (MNXM93813)
Mass and charge balanced.
Compounds:
- Lysophospholipid (MNXM62358; keggC:C06254), C4H7O7P*2, charge 0, SMILES [*]OP(=O)(O)OCC(O)COC([*])=O
- Triglyceride (MNXM732994; seedM:cpd11677), C6H5O6*3, charge 0, SMILES [*]C(=O)OCC(COC([*])=O)OC([*])=O
- 1,2-Diacyl-sn-glycerol (MNXM738571; seedM:cpd11423), C5H6O5*2, charge 0, SMILES [*]C(=O)OCC(CO)OC([*])=O
- Phospholipid (MNXM93813; keggC:C00865), C5H6O8P*3, charge 0, SMILES [*]OP(=O)(O)OCC(COC([*])=O)OC([*])=O
EC numbers: 2.3.1.158 (phospholipid:diacylglycerol acyltransferase)

The same reaction in each source database:
- ModelSEED rxn06901 (Phospholipid:1,2-diacyl-sn-glycerol O-acyltransferase; R05333): 1,2-Diacyl-sn-glycerol + Phospholipid = Triglyceride + Lysophospholipid
